RUNX3 regulates p14-ARF

Organism: Homo sapiens
Source: Reactome R-HSA-8951936

Acetylation of RUNX3 by the histone acetyl transferase p300 (EP300) and the subsequent association of acetylated RUNX3 with BRD2 correlates with upregulation of p14-ARF transcription from the CDKN2A locus. Cyclin D1 (CCND1) negatively regulates RUNX3-facilitated induction of p14-ARF by recruiting histone deacetylase HDAC4 to RUNX3, leading to RUNX3 deacetylation (Lee et al. 2013).
Evidence (PubMed): 24229708

Part of: Transcriptional regulation by RUNX3

Steps in order:

Step 1: RUNX3 binds EP300
RUNX3:CBFB + EP300 → RUNX3:CBFB:EP300
Location: nucleoplasm
The histone acetyltransferase EP300 (p300) forms a complex with RUNX3, presumably bound to CBFB (Jin et al. 2004, Lee et al. 2013). EP300 can also form a complex with other RUNX family members, RUNX1 and RUNX2 (Jin et al. 2004).
Where:
  RUNX3:CBFB = complex of RUNX3, CBFB
  RUNX3:CBFB:EP300 = complex of RUNX3:CBFB, EP300
Evidence (PubMed): 24229708, 15138260
Follows, from another pathway: CBFB binds RUNX3 (in Regulation of RUNX3 expression and activity)
Leads to: step 2

Step 2: EP300 acetylates RUNX3
RUNX3:CBFB:EP300 + 2 Ac-CoA → 2 CoA + Ac-K94,K171-RUNX3:CBFB:EP300
Location: nucleoplasm
Catalyst: RUNX3:CBFB:EP300, protein-lysine-acetyltransferase activity (EC 2.3.1.48)
Activated by: Dimeric TGFB1 [extracellular region]
EP300 (p300) histone acetyltransferase acetylates RUNX3 on lysine residues K94 and K171 (Lee et al. 2013), and probably other lysines (Jin et al. 2004). EP300-mediated acetylation of RUNX3 is positively regulated by TGF-beta treatment. Besides increasing the transcriptional activity of RUNX3, EP300-mediated acetylation also increases the half-life of RUNX3, as it interferes with SMURF-mediated ubiquitination and subsequent degradation of RUNX3 (Jin et al. 2004).
Where:
  Ac-CoA = acetyl-CoA(4-)
  CoA = coenzyme A(4-)
  Ac-K94,K171-RUNX3:CBFB:EP300 = complex of Ac-K94,K171-RUNX3:CBFB, EP300
  Ac-K94,K171-RUNX3:CBFB = complex of Ac-K94,K171-RUNX3, CBFB
  Ac-K94,K171-RUNX3: with N6-acetyl-L-lysine at 94, N6-acetyl-L-lysine at 171
  Dimeric TGFB1 = complex of 2 TGFB1
Evidence (PubMed): 24229708, 15138260
Leads to: step 3

Step 3: Acetylated RUNX3 binds to BRD2
BRD2 homodimer + Ac-K94,K171-RUNX3:CBFB:EP300 → Ac-K94,K171-RUNX3:CBFB:EP300:BRD2
Location: nucleoplasm
Activated by: KRAS:GTP [plasma membrane]
RUNX3 acetylated on lysine residues K94 and K171 binds to BRD2 (bromodomain-containing protein 2). Formation of the RUNX3 complex with BRD2 is stimulated by activated KRAS (Lee et al. 2013).
Where:
  BRD2 homodimer = complex of 2 BRD2
  Ac-K94,K171-RUNX3:CBFB:EP300:BRD2 = complex of BRD2 homodimer, Ac-K94,K171-RUNX3:CBFB:EP300
  KRAS:GTP = complex of GTP, KRAS
Evidence (PubMed): 24229708
Leads to: step 4, step 7

Step 4: CCND1 binds RUNX3 and displaces EP300
Ac-K94,K171-RUNX3:CBFB:EP300:BRD2 + CCND1 → Ac-K94,K171-RUNX3:CBFB:BRD2:CCND1 + EP300
Location: nucleoplasm
CCND1 (cyclin D1) can bind to RUNX3 and displace EP300 (p300) histone acetyltransferase (Lee et al. 2013).
Where:
  Ac-K94,K171-RUNX3:CBFB:BRD2:CCND1 = complex of Ac-K94,K171-RUNX3:CBFB, BRD2 homodimer, CCND1
Evidence (PubMed): 24229708
Leads to: step 5

Step 5: CCND1 recruits HDAC4 to RUNX3
Ac-K94,K171-RUNX3:CBFB:BRD2:CCND1 + HDAC4 → Ac-K94,K171-RUNX3:CBFB:BRD2:CCND1:HDAC4
Location: nucleoplasm
CCND1 (cyclin D1) recruits histone deacetylase HDAC4 to acetylated RUNX3 (Lee et al. 2013).
Where:
  Ac-K94,K171-RUNX3:CBFB:BRD2:CCND1:HDAC4 = complex of Ac-K94,K171-RUNX3:CBFB:BRD2:CCND1, HDAC4
Evidence (PubMed): 24229708
Leads to: step 6

Step 6: HDAC4 deacetylates RUNX3
Ac-K94,K171-RUNX3:CBFB:BRD2:CCND1:HDAC4 + 2 H2O → RUNX3:CBFB:CCND1:HDAC4 + BRD2 homodimer + 2 CH3COO-
Location: nucleoplasm
Catalyst: Ac-K94,K171-RUNX3:CBFB:BRD2:CCND1:HDAC4, protein lysine deacetylase activity (active unit: HDAC4) (EC 2.3.1.286)
Histone deacetylase HDAC4, recruited to RUNX3 by CCND1 (cyclin D1), deacetylates RUNX3, leading to BRD2 dissociation (Lee et al. 2013).
Where:
  RUNX3:CBFB:CCND1:HDAC4 = complex of RUNX3:CBFB, HDAC4, CCND1
  CH3COO- = acetic acid
Evidence (PubMed): 24229708

Step 7: RUNX proteins bind the p14-ARF promoter at the CDKN2A locus
RUNX1:CBFB,(Ac-K94,K171-RUNX3:CBFB:EP300:BRD2) + CDKN2A gene → RUNX1:CBFB,(Ac-K94,K171-RUNX3:CBFB:EP300:BRD2):CDKN2A gene
Location: nucleoplasm
The CDKN2A gene promoter that regulates transcription of p14-ARF contains Runx response elements that are known to be recognized by the RUNX1:CBFB complex (Linggi et al. 2002). Based on sequence similarity between RUNX1 and RUNX3 and the fact that the complex of acetylated RUNX3 and BRD2 positively regulate p14-ARF transcription, it is possible that RUNX3 can also bind to the Runx response elements at the p14-ARF promoter (Lee et al. 2013).
Where:
  RUNX1:CBFB,(Ac-K94,K171-RUNX3:CBFB:EP300:BRD2) = any of RUNX1:CBFB, Ac-K94,K171-RUNX3:CBFB:EP300:BRD2
  RUNX1:CBFB = complex of RUNX1, CBFB
  RUNX1:CBFB,(Ac-K94,K171-RUNX3:CBFB:EP300:BRD2):CDKN2A gene = complex of RUNX1:CBFB,(Ac-K94,K171-RUNX3:CBFB:EP300:BRD2), CDKN2A gene
Evidence (PubMed): 24229708, 12091906
Follows, from another pathway: CBFB binds RUNX1 (in Regulation of RUNX1 Expression and Activity)
Leads to: step 8

Step 8: p14-ARF transcription is stimulated by RUNX proteins
CDKN2A gene [nucleoplasm] → p14ARF mRNA (CDKN2A) [cytosol]
Activated by: RUNX1:CBFB,(Ac-K94,K171-RUNX3:CBFB:EP300:BRD2):CDKN2A gene [nucleoplasm] (active unit: RUNX1:CBFB,(Ac-K94,K171-RUNX3:CBFB:EP300:BRD2))
Binding of the RUNX1:CBFB complex to the p14-ARF promoter at the CDKN2A locus promotes p14-ARF transcription (Linggi et al. 2002). The complex of acetylated RUNX3 and BRD2 positively regulates p14-ARF transcription, leading to activation of TP53 (p53) in response to oncogenic KRAS signaling. It is possible that RUNX3 directly binds to Runx response elements in the p14-ARF promoter that are recognized by RUNX1, although the direct association of RUNX3 with the CDKN2A gene has not been examined (Lee et al. 2013).
Evidence (PubMed): 24229708, 12091906

Members (10): BRD2, CBFB, CCND1, CDKN2A, EP300, HDAC4, KRAS, RUNX1, RUNX3, TGFB1